Organism: Homo sapiens

## Transport
L-Glutamine: Cytosol => Extracellular Space; L-Leucine: Cytosol <= Extracellular Space; transporter in Cell Membrane

## Function
Involved in the sodium-independent uptake of dibasic amino acids and sodium-dependent uptake of some neutral amino acids. Requires co-expression with SLC3A2/4F2hc to mediate the uptake of arginine, leucine and glutamine. Plays a role in nitric oxide synthesis in human umbilical vein endothelial cells (HUVECs) via transport of L-arginine. Involved in the transport of L- arginine in monocytes

Enzyme or complex: Glutamine exporter (Y+L amino acid transporter 1, SLC7A7, UniProt Q9UM01)